The Bacillus thuringiensis Vegetative Insecticidal Protein-2 (Vip2) Family (TC 1.C.106)

Transporter Classification Database family. Class 1: Channels/Pores; subclass 1.C: Pore-Forming Toxins (Proteins and Peptides).

Vegetative insecticidal proteins (Vip), the second generation of insecticides, are produced during the vegetative growth stage of Bacillus thuringiensis. Vips fall into three families, Vip1 (TC#1.C.42), Vip2 (this family) and Vip3 (1.C.105). They form transmembrane pores that kill the cells of the target insect (Sauka et al. 2012). Vip2 family members have been isolated from a variety of B. thuringiensis sources (Sattar and Maiti 2011; Yu et al. 2011). Vip2 proteins may have an internal duplication. Isoforms may form binary toxins that require the formation of a complex between Vip1 and Vip2 (Sattar and Maiti 2011). ExoS and ExoT (1.C.106.4) are bi-functional type-III cytotoxins of Pseudomonas aeruginosa that share 75% identity and contain N-terminal RhoGAP domains and C-terminal ADP-ribosylation domains. The Rho GAP activities of ExoS and ExoT appear to be biochemically identical, targeting Rho, Rac, and Cdc42 (Barbieri and Sun 2004). Expression of the RhoGAP domain in mammalian cells results in the disruption of the actin cytoskeleton and interference of phagocytosis. Expression of the ADP-ribosyltransferase domain of ExoS elicits a cytotoxic phenotype in cultured cells, while expression of ExoT appears to interfere with host cell phagocytic activity. ExoS and ExoT ADP-ribosylate different substrates. While ExoS has poly-substrate specificity and can ADP-ribosylate numerous host proteins, ExoT ADP-ribosylates a more restricted subset of host proteins (Barbieri and Sun 2004).